cetilistat
Homo sapiens, Comparative Toxicogenomics Database, MeSH C520092

Cetilistat results in decreased expression of protein modified form:
- HBA1 (PMID 19461584)
